Curated chemical-gene interactions, Comparative Toxicogenomics Database
Organism: Sus scrofa

Effects on cell and tissue processes:
- [deoxynivalenol affects regulation of cellular metabolic process] which results in decreased abundance of the compound, in Intestinal Mucosa, Cell Line (PMID 35307453)

Compound: lysyl aspartic acid (MeSH C403564)
